MNXR174299: iduronate-2-sulfate sulfatase

Reaction: sulfate + Heparan-sulfate-L-iduronate = Heparan-sulfate-L-IdoA-2S + H2O
Not balanced or not checked.
EC numbers: 3.1.6.13 (iduronate-2-sulfatase)

The same reaction in each source database:
- ModelSEED rxn17881 (iduronate-2-sulfate sulfatase; 2-sulfo-L-iduronate 2-sulfatase; 3.1.6.13-RXN.c; L-iduronate 2-sulfate sulfatase; L-iduronate-2-sulfate 2-sulfohydrolase; L-idurono sulfate sulfatase; L-iduronosulfatase; chondroitinsulfatase; iduronate sulfatase; iduronate sulfate sulfatase; iduronate-2-sulfatase; iduronide-2-sulfate sulfatase; idurono-2-sulfatase; sulfo-L-iduronate sulfatase; sulfoiduronate sulfohydrolase): H2O + Heparan-sulfate-L-IdoA-2S = Sulfate + H+ + Heparan-sulfate-L-iduronate
- ModelSEED rxn17882 (iduronate-2-sulfate sulfatase; 2-sulfo-L-iduronate 2-sulfatase; 3.1.6.13-RXN.l; L-iduronate 2-sulfate sulfatase; L-iduronate-2-sulfate 2-sulfohydrolase; L-idurono sulfate sulfatase; L-iduronosulfatase; chondroitinsulfatase; iduronate sulfatase; iduronate sulfate sulfatase; iduronate-2-sulfatase; iduronide-2-sulfate sulfatase; idurono-2-sulfatase; sulfo-L-iduronate sulfatase; sulfoiduronate sulfohydrolase): H2O + Heparan-sulfate-L-IdoA-2S = Sulfate + H+ + Heparan-sulfate-L-iduronate
